EPSTI1: innate immunity interactions
Curated in InnateDB. Organism: Homo sapiens.

Bcl11b physically associates with EPSTI1 promoter (physical association; Bcl11b DNA, EPSTI1 DNA). chromatin immunoprecipitation assay, epithelial cell, embryonic kidney cell line, PMID 24623795
CCNT1 physically associates with EPSTI1 promoter (physical association; EPSTI1 DNA). chromatin immunoprecipitation assay, epithelial cell, embryonic kidney cell line, PMID 24623795
CDK9 physically associates with EPSTI1 promoter (physical association; EPSTI1 DNA). chromatin immunoprecipitation assay, epithelial cell, embryonic kidney cell line, PMID 24623795
HEXIM1 physically associates with EPSTI1 promoter (physical association; EPSTI1 DNA). chromatin immunoprecipitation assay, epithelial cell, embryonic kidney cell line, PMID 24623795